3-one-23,24-bisnorchol-4-en-22-oate (cpd24017) in ModelSEED biochemistry

formula C22H31O3, charge -1, mass 344.0; SMILES C[C@H](C(=O)[O-])[C@H]1CC[C@H]2[C@@H]3CC=C4CC(=O)CC[C@]4(C)[C@H]3CC[C@]12C; InChIKey NZMZFVPHZMSXDO-WAMTXRNCSA-M

Synonyms: 3-oxo-23,24-bisnorchol-4-en-22-oate; 3-oxo-23,24-bisnorchol-4-en-22-oate(1-); 3-oxo-23,24-bisnorchol-4-en-22-oic acid; 3-oxochol-4-en-22-oate; 4-BNC; 4-BNC(1-)

MetaCyc CPD-13737; ChEBI 83777

Formed in:
- 3-oxochol-4-en-24-oate => 3-one-23,24-bisnorchol-4-en-22-oate (rxn59413)
- Androstenedione => 3-one-23,24-bisnorchol-4-en-22-oate (rxn59435)
- H2O + NAD + 3,23-dioxo-23,24-bisnorchol-4-ene => NADH + 2 H+ + 3-one-23,24-bisnorchol-4-en-22-oate (rxn60355)
Consumed in:
- NADH + O2 + H+ + 3-one-23,24-bisnorchol-4-en-22-oate => H2O + NAD + 3-one-9-hydroxy-23,24-bisnorchol-4-en-22-oate (rxn23143, EC 1.14.13.-)
- O2 + 2 H+ + 3-one-23,24-bisnorchol-4-en-22-oate + 2 Reduced-ferredoxins <=> H2O + 3-one-9-hydroxy-23,24-bisnorchol-4-en-22-oate + 2 Oxidized-ferredoxins (rxn46761)
- ATP + CoA + 3-one-23,24-bisnorchol-4-en-22-oate <=> PPi + AMP + 3-one-23,24-bisnorchol-4-en-22-yl-CoA (rxn51814)